Pathway figure: Detail of KEGG pyruvate metabolism pathway 00620 showing genes up-regulated in nonbiters
Paper: Evolutionary transition from blood feeding to obligate nonbiting in a mosquito. William E. Bradshaw, et al. Proc Natl Acad Sci U S A. 2018 Jan 30;115(5):1009-1014. PMC5798368, Fig. 4
Possible Homo sapiens genes, matched automatically to the figure's text: PAEP

Caption: Detail of KEGG pyruvate metabolism pathway 00620 showing genes up-regulated in nonbiters. Blue arrows indicate genes up-regulated in nonbiters, and black arrows indicate genes not significantly differentially expressed: 1, pyruvate kinase; 2, PEPCK (two paralogs); 3, malate dehydrogenase; 3a malate dehydrogenase; 3b malate dehydrogenase–oxaloacetate-decarboxylate (NADP+); 4, citrate synthase; 5, pyruvate carboxylase; 6, pyruvate dehydrogenase complex that includes the E1 component subunit alpha, the E1 component subunit beta, and the E2 component; 7, lactate dehydrogenase; 8, alanine transaminase; 9, pyruvate → acetyl-CoA carboxylase, or pyruvate ← acetyl-CoA C acetyl transferase, acetyl-CoA acetyl transferase 2; 10, citric acid cycle.
